Pathway figure: PI3K/Akt/mTOR pathway inhibitors enhance radiosensitivity in radioresistant prostate cancer cells through inducing apoptosis, reducing autophagy, suppressing NHEJ and HR repair pathways
Paper: PI3K/Akt/mTOR pathway inhibitors enhance radiosensitivity in radioresistant prostate cancer cells through inducing apoptosis, reducing autophagy, suppressing NHEJ and HR repair pathways. L Chang, et al. Cell Death Dis. 2014 Oct;5(10):e1437. PMC4237243, F4
Possible Homo sapiens genes, matched automatically to the figure's text: H2AX, BRCA1, BRCA2, RAD51, CDK1, BAX

Caption: Diagram showing that CaP-RR cells are associated with the induction of cell cycle redistribution, inactivation of apoptosis proteins, activation of cell cycle checkpoint, autophagy, DSB, NHEJ and HR DNA repair pathway proteins compared with CaP cells (control)
